Compound: beta-Lactose
KEGG compound C01970
Also called: beta-D-Lactose

Properties
Formula: C12H22O11
Exact mass: 342.1162
Mol weight: 342.30

Cross-references
CAS: 5965-66-2
PubChem: 5071
ChEBI: 36218
PDB-CCD: LAT[PDBj]
J-GLOBAL: J223.917E
